baicalein degradation (hydrogen peroxide detoxification) (MetaCyc pathway)

4 reactions in ModelSEED biochemistry, ordered through shared intermediates.

1. H2O + Baicalin <=> Glucuronate + Baicalein
  5,6,7-trihydroxyflavone-7-O-beta-D-glucupyranosiduronate glucuronosylhydrolase, rxn16374; EC 3.2.1.167; dG'0 13.7 +/- 0.5 kcal/mol (eQuilibrator)
2. H2O2 + Baicalein => 2 H2O + 6,7-dehydrobaicalein
  baicalein peroxidase, rxn41698; EC 1.11.1.7
3. H2O + Baicalin <=> beta-D-Glucuronic acid + Baicalein
  5,6,7-trihydroxyflavone-7-O-beta-D-glucupyranosiduronate glucuronosylhydrolase, rxn16375; EC 3.2.1.167; dG'0 13.6 +/- 0.4 kcal/mol (eQuilibrator)
4. H2O + Baicalin <=> Baicalein + GLUCURONATE
  baicalin-beta-D-glucuronidase, rxn22121; EC 3.2.1.167; dG'0 15.7 +/- 0.4 kcal/mol (eQuilibrator)

Classes: Reactive Oxygen Specie Degradation; Phenylpropanoid Derivative Degradation; Phenolic Compound Degradation; Detoxification; Secondary Metabolite Degradation; Aromatic Compound Degradation; Degradation/Utilization/Assimilation